NCALD: pathway-derived functional interactions
Reactome functional interaction network. Organism: Homo sapiens.

NCALD is functionally linked, without direction, to [same complex] CALM3, DLG1, DLG3, DLG4, GRIK2.